Text mining of the figure suggests these Homo sapiens genes: TNF, FAS, TRADD, FADD, AHR, CAT, ENDOG

Caption: The results of this study demonstrate that exposure to excess Cu can induce hepatic oxidative damage by increasing the levels of ROS and PC, suppressing the ability to scavenge free radical and reducing the mRNA levels and activities of antioxidant enzymes, which in turn leads to hepatic lesions. The increased levels of ROS induced by Cu can impair mitochondrial membrane permeability, resulting in the activation of the mitochondrial apoptotic pathway and hepatic apoptosis. Additionally, it has been found that the TNF-R1 signaling pathway is involved in Cu-induced apoptotic cell death in the mouse liver ().
Paper: Copper Induces Oxidative Stress and Apoptosis in the Mouse Liver. Huan Liu, et al. Oxid Med Cell Longev. 2020;2020:1359164. PMC7201649, F10
Pathway figure: Copper Induces Oxidative Stress and Apoptosis in the Mouse Liver
